Caption: Illustration of the HER2 signalling pathway. HER2 inhibitor (trastuzumab); HER2/EGFR inhibitors (lapatinib and afatinib); HER2/HER3 inhibitor (zenocutuzumab).
Paper: The State-of-the-Art of Phase II/III Clinical Trials for Targeted Pancreatic Cancer Therapies. Andres Garcia-Sampedro, et al. J Clin Med. 2021 Feb;10(4):566. PMC7913382, Figure 1
Pathway figure: Illustration of the HER2 signalling pathway
